RAB8B (RAB8B, member RAS oncogene family)
Signalling relations curated in SPIKE. Organism: Homo sapiens.

Member of: Rab GTPases (family)
Interacts with: OTOF (IP) [PMID 18772196]